Pentachlorophenol
Rattus norvegicus, Comparative Toxicogenomics Database, MeSH D010416

Pentachlorophenol results in increased expression of mRNA:
- Bad, Casp3, Casp8, Cat, Ccnd1, Cdk2, Cdk4, Cdkn2b, Gpx1, Sod1 (PMID 19442831)
- Nrgn, Syn1, Thrb (PMID 19082768)
- Dio3 (PMID 20654147)

Pentachlorophenol results in increased expression of protein:
- Ccnd1, Ccne1, Cdk4, E2f1 (PMID 19442831)
- Cyp1a1, Cyp3a23-3a1 (PMID 8812189)

Pentachlorophenol results in decreased expression of mRNA:
- Dio1 (PMID 24001430)
- Dio3 (PMID 20654147)

Pentachlorophenol results in increased phosphorylation of protein:
- Rb1, Tp53 (PMID 19442831)

Pentachlorophenol results in increased activity of protein:
- Cyp1a1 (PMID 8812189)

Pentachlorophenol affects the expression of mRNA:
- Nefh (PMID 22954530)

Pentachlorophenol results in decreased expression of protein:
- Sirt1 (PMID 19442831)

Interactions in context:
- Pentachlorophenol inhibits the reaction [Triiodothyronine results in increased expression of DIO1 mRNA] (PMID 24001430)
- Pentachlorophenol inhibits the reaction [Triiodothyronine, Reverse binds to P4HB protein] (PMID 16617682)
- Pentachlorophenol inhibits the reaction [Dihydrotestosterone binds to SHBG protein] (PMID 9171990)

Effects on cell and tissue processes:
- Pentachlorophenol inhibits the reaction [[[Dexamethasone results in increased hepatocyte differentiation] promotes the reaction [Dexamethasone results in increased susceptibility to 1'-hydroxyestragole]] which results in increased cellular response to DNA damage stimulus], in Hepatocytes, Cell Line (PMID 26739637)
- Pentachlorophenol results in decreased gap junction channel activity, in Liver, Epithelial Cells, Cell Line (PMID 26023933)
